Reaction: 12-oxo-(9Z)-dodecenoate + 9-hydroperoxytraumatin = 9,10-epoxy-12-oxododecanoate + 9-hydroxy traumatin
Mass and charge balanced.

The same reaction in each source database:
- MetaCyc: 9-hydroperoxytraumatin + (9Z)-traumatin => 9-hydroxy traumatin + 9,10-epoxy-12-oxododecanoate

Names: plant seed peroxygenase
EC numbers: 1.11.2.3 (plant seed peroxygenase)
Source identifiers: MetaCyc RXN-23335
MetaNetX MNXR199983
